EC 2.4.2.7: adenine phosphoribosyltransferase (BRENDA) (part 4 of 4)

Protein in Mus musculus: studied in [Okada 1986]
Substrates and products in Mus musculus: 4-carbamoylimidazolium 5-olate + 5-phospho-alpha-D-ribose 1-diphosphate -> 4-carbamoylimidazolium 5-olate 5'-phosphate + diphosphate (low activity) [Okada 1986]; adenine + 5-phospho-alpha-D-ribose 1-diphosphate -> AMP + diphosphate [Okada 1986]
Metals and ions in Mus musculus: Mg2+ (required) [Okada 1986]; Mg2+ (absolute requirement) [Okada 1986]; Mg2+ (half-maximal activation at 0.4 mM) [Okada 1986]
Activators (+) in Mus musculus: not affected by 2,6-diaminopurine, 4-carbamoylimidazolium 5-olate, 8-azaadenine, and 2-fluoro-6-aminopurine [Okada 1986]
Inhibitors (-) in Mus musculus: AMP (competitive against 5-phospho-alpha-D-ribose 1-diphosphate) [Okada 1986]; not affected by 2,6-diaminopurine, 4-carbamoylimidazolium 5-olate, 8-azaadenine, and 2-fluoro-6-aminopurine [Okada 1986]; p-chloromercuribenzoate (no inhibition) [Okada 1986]
Ki in Mus musculus: 0.024 mM for AMP [Okada 1986]
KM in Mus musculus: 0.0012 mM for 5-phospho-alpha-D-ribose 1-diphosphate [Okada 1986]; 0.007 mM for adenine [Okada 1986]
Specific activity in Mus musculus: 20.6 µmol/min/mg (purified enzyme) [Okada 1986]
Source tissue in Mus musculus: F28-7 cell (cell line derived from FM3A) [Okada 1986]; FM3A cell (mammary carcinoma cell line) [Okada 1986]
Subunits in Mus musculus: dimer (2 * 23000, SDS-PAGE) [Okada 1986]
Molecular weight in Mus musculus: 23000 Da (2 * 23000, SDS-PAGE) [Okada 1986]; 44000 Da (gel filtration) [Okada 1986]
pH range in Mus musculus: 7-9 (active over a broad range increasing progressively in activity from pH 7.0-9.0) [Okada 1986]
Temperature optimum in Mus musculus: 30 °C (assay at) [Okada 1986]

Protein in Catharanthus roseus: studied in [Hirose 1983]
Natural substrates and products in Catharanthus roseus: adenine + 5-phospho-alpha-D-ribose 1-diphosphate -> AMP + diphosphate (adenine salvage enzyme) [Hirose 1983]
Substrates and products in Catharanthus roseus: adenine + 5-phospho-alpha-D-ribose 1-diphosphate -> AMP + diphosphate [Hirose 1983]
Metals and ions in Catharanthus roseus: Mg2+ (required) [Hirose 1983]; Mg2+ (optimal concentration: 2 mM) [Hirose 1983]; Mg2+ (inhibition above 2 mM) [Hirose 1983]
Inhibitors (-) in Catharanthus roseus: ADP [Hirose 1983]; AMP (competitive against 5-phospho-alpha-D-ribose 1-diphosphate) [Hirose 1983]; GMP [Hirose 1983]; Mg2+ (inhibition above 2 mM, activation below) [Hirose 1983]; UMP [Hirose 1983]
KM in Catharanthus roseus: 0.007 mM for adenine (pH 7.6) [Hirose 1983]; 0.0096 mM for 5-phospho-alpha-D-ribose 1-diphosphate (pH 7.6) [Hirose 1983]
Specific activity in Catharanthus roseus: 0.156 µmol/min/mg (purified enzyme) [Hirose 1983]
Source tissue in Catharanthus roseus: cell culture [Hirose 1983]
pH optimum in Catharanthus roseus: 7.6-8 [Hirose 1983]
Temperature optimum in Catharanthus roseus: 30 °C (assay at) [Hirose 1983]
Storage in Catharanthus roseus: -80°C, stable for at least 3 weeks [Hirose 1983]; unstable at 4°C or at -20°C [Hirose 1983]

Protein in Plasmodium falciparum: studied in [Queen 1989]
Substrates and products in Plasmodium falciparum: adenine + 5-phospho-alpha-D-ribose 1-diphosphate -> AMP + diphosphate [Queen 1989]
Inhibitors (-) in Plasmodium falciparum: 2,6-diaminopurine (competitive) [Queen 1989]; 6-Mercaptopurine (competitive) [Queen 1989]; Cd2+ [Queen 1989]; Co2+ [Queen 1989]; Hg2+ [Queen 1989]; no inhibition by iodoacetamide, DTNB [Queen 1989]; N-ethylmaleimide (no inhibition) [Queen 1989]; p-chloromercuribenzoate (no inhibition) [Queen 1989]; Zn2+ (weak) [Queen 1989]
Ki in Plasmodium falciparum: 0.7 mM for Mercaptopurine [Queen 1989]; 1 mM for 2,6-diaminopurine [Queen 1989]
KM in Plasmodium falciparum: 0.0007 mM for 5-phospho-alpha-D-ribose 1-diphosphate [Queen 1989]; 0.0008 mM for adenine [Queen 1989]
Specific activity in Plasmodium falciparum: 0.00000004 µmol/min/mg [Queen 1989]
Source tissue in Plasmodium falciparum: trophozoite [Queen 1989]
Molecular weight in Plasmodium falciparum: 18000 Da (gel filtration) [Queen 1989]
pH optimum in Plasmodium falciparum: 9 [Queen 1989]

Protein in Francisella tularensis subsp. tularensis: apt (Q5NII9) [Pavithra 2018]
Natural substrates and products in Francisella tularensis subsp. tularensis: adenine + 5-phospho-alpha-D-ribose 1-diphosphate <=> AMP + diphosphate [Pavithra 2018]
Substrates and products in Francisella tularensis subsp. tularensis: APRT differentiates adenine from other purines [Pavithra 2018]
Metals and ions in Francisella tularensis subsp. tularensis: Mg2+ (required) [Pavithra 2018]
Specific activity in Francisella tularensis subsp. tularensis: 0.0056 µmol/min/mg (recombinant mutant F23A enzyme, pH 7.5, 30-34°C) [Pavithra 2018]; 1.15 µmol/min/mg (recombinant wild-type enzyme, pH 7.5, 30-34°C) [Pavithra 2018]
Function in Francisella tularensis subsp. tularensis: metabolism (APRT is an enzyme involved in the salvage of adenine (a 6-aminopurine), converting it to AMP. The purine salvage pathway relies on two essential and distinct enzymes to convert 6-aminopurine and 6-oxopurines into corresponding nucleotides) [Pavithra 2018]; the base-binding loop is stabilized by a cluster of aromatic and conformation-restricting proline residues, and (b) an N-H-N hydrogen bond between the base-binding loop and the N1 atom of adenine is the key interaction that differentiates adenine from 6-oxopurines. The residues conferring rigidity to the base-binding loop are highly conserved. Comparison of structure and sequences of APRTs from the Trypanosomatidae family with a destabilizing insertion on the base-binding loop and propose the mechanism by which these evolutionarily divergent enzymes achieve base specificity. The base-binding loop not only confers appropriate affinity but also provides defined specificity for adenine. FtAPRT structure is divided into (a) the base-binding domain, (b) the core PRPP binding domain and (c) a flexible catalytic loop, which is proposed to sequester the active site from the solvent at the time of catalysis. Enzyme residue F23 is a key residue that stacks with the F16-P17 cis-peptide pair and stabilizes the base-binding loop. This residue also plays an important role by stacking against the substrate adenine [Pavithra 2018]; physiological function (APRT is the sole enzyme with the crucial role of recycling (or salvaging) freely available adenine into AMP and exists in all phyla of life) [Pavithra 2018]
Variants in Francisella tularensis subsp. tularensis: F23A (site-directed mutagenesis, the mutation on the base-binding loop severely affects the activity and efficiency of the enzyme, the mutant enzyme is about 200fold less active as compared with wild-type) [Pavithra 2018]
Subunits in Francisella tularensis subsp. tularensis: homodimer [Pavithra 2018]
pH optimum in Francisella tularensis subsp. tularensis: 7.5 (assay at) [Pavithra 2018]
Temperature optimum in Francisella tularensis subsp. tularensis: 30-34 °C (assay at) [Pavithra 2018]
Crystal structure in Francisella tularensis subsp. tularensis: purified recombinant enzyme in apoform and in complex with substrate adenine, sitting drop vapor diffusion method, mixing of 10 mg/ml protein in 20 mM HEPES, pH 7.5, 150 mM NaCl, 1 mM DTT, and 10% glycerol, with crystallization solutions (a) 0.1 M Tris/HCl pH 8.5, 30% PEG 4000 and 0.2 M MgCl2 and (b) 0.2 M sodium acetate trihydrate, 0.1 M Tris-HCl, pH 8.5, 30% PEG 4000, X-ray diffraction structure determination and analysis at 1.9-2.28 A resolution [Pavithra 2018]
Cloning in Francisella tularensis subsp. tularensis: gene apt, recombinant expression of His-tagged wild-type and mutant enzymes in Escherichia coli strain BL21(DE3) [Pavithra 2018]
Purification in Francisella tularensis subsp. tularensis: recombinant His-tagged wild-type and mutant enzymes from Escherichia coli strain BL21(DE3) by nickel affinity chromatography, tag cleavage through thrombin, followed by dialysis [Pavithra 2018]
Names used in Francisella tularensis subsp. tularensis: APRT [Pavithra 2018]; apT [Pavithra 2018]; FtAPRT [Pavithra 2018]

Protein in Brassica juncea: cv. Green Wave [Moffatt 1990]
Substrates and products in Brassica juncea: adenine + 5-phospho-alpha-D-ribose 1-diphosphate -> AMP + diphosphate [Moffatt 1990]
Metals and ions in Brassica juncea: Mg2+ (required) [Moffatt 1990]; Mg2+ (3 mM at 60°C, at 37°C activity varies little in the range 3-50 mM MgCl2) [Moffatt 1990]
Inhibitors (-) in Brassica juncea: N-ethylmaleimide [Moffatt 1990]; p-hydroxymercuribenzoate (DTT) [Moffatt 1990]; sulfhydryl reagents [Moffatt 1990]
KM in Brassica juncea: 0.0038 mM for adenine [Moffatt 1990]; 0.015 mM for 5-phospho-alpha-D-ribose 1-diphosphate [Moffatt 1990]
Specific activity in Brassica juncea: 9.15 µmol/min/mg [Moffatt 1990]
Source tissue in Brassica juncea: leaf [Moffatt 1990]
Subunits in Brassica juncea: dimer (2 * 27000, SDS-PAGE) [Moffatt 1990]
Molecular weight in Brassica juncea: 27000 Da (2 * 27000, SDS-PAGE) [Moffatt 1990]; 54000 Da (gel filtration) [Moffatt 1990]
pH optimum in Brassica juncea: 9.2 [Moffatt 1990]
Temperature optimum in Brassica juncea: 37 °C (assay at) [Moffatt 1990]; 60 °C [Moffatt 1990]
Storage in Brassica juncea: -70°C, 50 mM Tris-HCl, pH 7.4, 5 mM MgCl2, 10 mM KCl, 10% glycerol, stable [Moffatt 1990]

Protein in Leishmania tarentolae: studied in [Silva 2004b, Ambrozin 2005]; aprt (O77103) [Alves 2007]
Substrates and products in Leishmania tarentolae: 5-phospho-alpha-D-ribosyl-1-diphosphate + adenine -> AMP + diphosphate [Ambrozin 2005]
Metals and ions in Leishmania tarentolae: Mg2+ [Ambrozin 2005]
Inhibitors (-) in Leishmania tarentolae: isodutaduprine (alkaloid from Almeidea rubra, 21.6% inhibition at 0.0356 mM of the recombinant enzyme) [Ambrozin 2005]; isokokusagine (alkaloid from Almeidea rubra, 44.6% inhibition at 0.0412 mM of the recombinant enzyme) [Ambrozin 2005]; isoskimmianine (alkaloid from Almeidea rubra, 39.1% inhibition at 0.0386 mM of the recombinant enzyme) [Ambrozin 2005]; methanolic and hexanic extracts from roots and leaves of Cedrela fissilis and from fruits, branches and leaves of Cipadessa fruticosa show strong antileishmanicidal activities, the inhibitory activities of plant organ extracts with dichloromethane are lower, overview [Ambrozin 2005]; not inhibited by Ocimum basilicum leaf essential oil [Alves 2007]
pH optimum in Leishmania tarentolae: 7.4 (assay at) [Ambrozin 2005]
Temperature optimum in Leishmania tarentolae: 25 °C (assay at) [Ambrozin 2005]
Crystal structure in Leishmania tarentolae: enzyme in complex with adenosine-5'-monophosphate and a phosphate ion, crystallization at 4°C by hanging-drop vapor-diffusion method [Silva 2004b]
Cloning in Leishmania tarentolae: expression in Escherichia coli [Silva 2004b]
Application in Leishmania tarentolae: drug development (the enzyme is a target for antileishmanicidal drug development) [Ambrozin 2005]
Names used in Leishmania tarentolae: APRT [Silva 2004b, Ambrozin 2005, Alves 2007]

Protein in Trypanosoma cruzi: studied in [Garcia-Huertas 2017]
Natural substrates and products in Trypanosoma cruzi: adenine + 5-phospho-alpha-D-ribose 1-diphosphate <=> AMP + diphosphate [Garcia-Huertas 2017]
Inhibitors (-) in Trypanosoma cruzi: benznidazole (transcriptome and functional genomics reveal the participation of adenine phosphoribosyltransferase in Trypanosoma cruzi resistance to benznidazole) [Garcia-Huertas 2017]
IC50 in Trypanosoma cruzi: 0.0327 mM for benznidazole (DA strain, pH and temperature not specified in the publication) [Garcia-Huertas 2017]
Function in Trypanosoma cruzi: Trypanosoma cruzi regulation is mainly posttranscriptional [Garcia-Huertas 2017]; physiological function (expression and role of adenine phosphoribosyltransferase (APRT) in Trypanosoma cruzi resistance to benznidazole (Bz), overview) [Garcia-Huertas 2017]
Expression in Trypanosoma cruzi: down-regulated (the gene encoding adenine phosphoribosyltransferase (APRT) is downregulated by 5.2fold in the parasites resistant against benznidazole (Bz) and nifurtimox (Nfx), and its expression profile is confirmed by 2D electrophoresis analysis) [Garcia-Huertas 2017]; up-regulated (overexpression of APRT (pTREX-APRT) in benznidazole sensitive parasites, relative to the control parasites transfected with GFP (pTREX-GFP), confirmed by quantitative RT-PCR and northern blot analysis. 15.6fold and 4.6fold overexpressions are detected for the two different techniques, respectively) [Garcia-Huertas 2017]
Source tissue in Trypanosoma cruzi: epimastigote [Garcia-Huertas 2017]
Subunits in Trypanosoma cruzi: x * 25860, recombinant enzyme, SDS-PAGE [Garcia-Huertas 2017]
pI in Trypanosoma cruzi: 7.32 (recombinant enzyme, isoelectric focusing) [Garcia-Huertas 2017]
Cloning in Trypanosoma cruzi: transcriptome sequencing and analysis, recombinant overexpression of GFP-tagged enzyme in Trypanosoma cruzi parasites, subcloning in Escherichia coli strain DH5alpha, quantitative RT-PCR expression analysis [Garcia-Huertas 2017]
Names used in Trypanosoma cruzi: APRT [Garcia-Huertas 2017]

Protein in Mycoplasma mycoides: studied in [Sin 1972]
Substrates and products in Mycoplasma mycoides: adenine + 5-phospho-alpha-D-ribose 1-diphosphate -> AMP + diphosphate [Sin 1972]
Activators (+) in Mycoplasma mycoides: nucleotides (effect is strongly influenced by pH, inhibition at pH 7.1: ATP, GMP, activation at pH 7.1: GTP, UMP, UTP, CMP, CTP, IMP, no effect at pH 7.1: AMP, inhibition at pH 8.0: AMP, ATP, GMP, GTP, UTP, CTP, IMP, no effect at pH 8.0: UMP, CMP) [Sin 1972]
Inhibitors (-) in Mycoplasma mycoides: adenine (at high concentrations, at low 5-phospho-alpha-D-ribose 1-diphosphate concentration) [Sin 1972]; GMP [Sin 1972]; nucleotides (effect is strongly influenced by pH, inhibition at pH 7.1: ATP, GMP, activation at pH 7.1: GTP, UMP, UTP, CMP, CTP, IMP, no effect at pH 7.1: AMP, inhibition at pH 8.0: AMP, ATP, GMP, GTP, UTP, CTP, IMP, no effect at pH 8.0: UMP, CMP) [Sin 1972]
Subunits in Mycoplasma mycoides: association of subunits in presence of 5-phospho-alpha-D-ribose 1-diphosphate [Sin 1972]
pH optimum in Mycoplasma mycoides: pH-optimum depends on 5-phospho-alpha-D-ribose 1-diphosphate concentration [Sin 1972]
Temperature optimum in Mycoplasma mycoides: 37 °C (assay at) [Sin 1972]
Stability in Mycoplasma mycoides: 5-phospho-alpha-D-ribose 1-diphosphate stabilizes Mycoplasma mycoides enzyme markedly [Sin 1972]; bovine serum albumin or adenine stabilizes Mycoplasma mycoides enzyme slightly [Sin 1972]; freezing and thawing have little effect on E. coli enzyme, but inactivate Mycoplasma mycoides enzyme [Sin 1972]

Protein in Solanum tuberosum: Q2V997 (cv. Danshaku) [Katahira 2006]
Natural substrates and products in Solanum tuberosum: 5-phospho-alpha-D-ribosyl-1-diphosphate + adenine -> AMP + diphosphate (the enzyme is involved in the salvage of adenosine, overview) [Katahira 2006]
Substrates and products in Solanum tuberosum: 5-phospho-alpha-D-ribosyl-1-diphosphate + adenine -> AMP + diphosphate [Katahira 2006]
Metals and ions in Solanum tuberosum: Mg2+ [Katahira 2006]
Activators (+) in Solanum tuberosum: the enzyme activity is induced during wounding in tuber slices and is higher than the activities of enzyme involved in de novo synthesis of adenosine, effects of wounding on adenosine salvage involved enzymes, overview [Katahira 2006]
Source tissue in Solanum tuberosum: tuber [Katahira 2006]
pH optimum in Solanum tuberosum: 7.6 (assay at) [Katahira 2006]
Temperature optimum in Solanum tuberosum: 30 °C (assay at) [Katahira 2006]
Cloning in Solanum tuberosum: expression analysis after wounding [Katahira 2006]
Names used in Solanum tuberosum: adenine phosphoribosyltransferase [Katahira 2006]; AMP:pyrophosphate phospho-D-ribosyltransferase [Katahira 2006]; APRT [Katahira 2006]

Protein in Thermus thermophilus ATCC BAA-163 / Thermus thermophilus DSM 7039: TT_C1250 (Q72I82) [Sinitsyna 2017, Zayats 2019, Esipov 2018]; TT_C1250 (Q72I82), TT_C1249 (Q72I83) [Tomita 2019]
Natural substrates and products in Thermus thermophilus ATCC BAA-163 / Thermus thermophilus DSM 7039: adenine + 5-phospho-alpha-D-ribose 1-diphosphate <=> AMP + diphosphate [Sinitsyna 2017, Zayats 2019, Esipov 2018]; AMP + diphosphate <=> adenine + 5-phospho-alpha-D-ribose 1-diphosphate [Tomita 2019]
Substrates and products in Thermus thermophilus ATCC BAA-163 / Thermus thermophilus DSM 7039: 2,6-diaminpurine + 5-phospho-alpha-D-ribose 1-diphosphate <=> 2,6-diaminpurine 5'-phosphoribosyl nucleotide + diphosphate [Sinitsyna 2017, Esipov 2018]; 2-chloroadenine + 5-phospho-alpha-D-ribose 1-diphosphate <=> 2-chloro-AMP + diphosphate [Sinitsyna 2017, Esipov 2018]; 2-fluoroadenine + 5-phospho-alpha-D-ribose 1-diphosphate <=> 2-fluoro-AMP + diphosphate [Sinitsyna 2017, Esipov 2018]; not only adenine but also a number of its derivatives, including 2-chloro- and 2-fluoroadenine, 2-methoxyadenine, N1-methoxyadenine, and 2,6-diaminpurine, are substrates of the enzyme [Sinitsyna 2017]; the enzyme APRT is specific for adenine, very poor activity with guanine, hypoxanthine, and xanthine [Tomita 2019]; the enzyme encoded by gene TT_C1249 exhibits no detectable activity toward adenine, guanine, hypoxanthine, or xanthine. TTC1249 is a homologue of APRT (APRTh). Lack of activity of APRTh may be due to the replacement of the residues involved in binding the monophosphate of nucleotide [Tomita 2019]; APRT from Thermus thermophilus is known to have broad specificity in relation to adenine analogues, while it shows no significant catalytic activity if stereoisomers of PRPP are used as a substrate, narrow PRPP analogue specificity. One of the key factors determining the substrate specificity of an enzyme is its structure and the conformation of its active site in particular. Enzyme ligand interaction analysis [Zayats 2019]; adenine + 5-phospho-alpha-D-ribose 1-diphosphate <=> AMP + diphosphate (transfer to N9 of adenine) [Esipov 2018]

Protein in Zea mays: apt1 (Q6RYT6) (inbred line Qi319) [Wu 2008]
Substrates and products in Zea mays: adenine + 5-phospho-alpha-D-ribose 1-diphosphate -> AMP + diphosphate [Wu 2008]
Source tissue in Zea mays: corn ear [Wu 2008]; leaf [Wu 2008]; not expressed in pollen [Wu 2008]; root [Wu 2008]; stem [Wu 2008]; tassel [Wu 2008]
Molecular weight in Zea mays: 22760 Da (calculated from sequence from cDNA) [Wu 2008]
pI in Zea mays: 6.53 (calculated from sequence from cDNA) [Wu 2008]
Names used in Zea mays: APRT [Wu 2008]

Protein in Thermus thermophilus ATCC 27634 / Thermus thermophilus DSM 579: TTHA1614 (Q5SHW6) [Del Arco 2018]; TTHA1614 (Q5SHW6) (chains A-F) [Arco 2019]
Natural substrates and products in Thermus thermophilus ATCC 27634 / Thermus thermophilus DSM 579: adenine + 5-phospho-alpha-D-ribose 1-diphosphate <=> AMP + diphosphate [Del Arco 2018]; adenine + 5-phospho-alpha-D-ribose 1-diphosphate -> AMP + diphosphate [Arco 2019]
Substrates and products in Thermus thermophilus ATCC 27634 / Thermus thermophilus DSM 579: substrate specificity, overview. TtAPRT2 can use adenine as acceptor for NMP synthesis. But neither guanine nor hypoxanthine or xanthine are recognized as substrates by TtAPRT2 [Del Arco 2018]; 2,6-diaminopurine + 5-phospho-alpha-D-ribose 1-diphosphate <=> 2,6-diaminopurine nucleoside-5'-monophosphate + diphosphate [Arco 2019]; 2-chloroadenine + 5-phospho-alpha-D-ribose 1-diphosphate <=> 2-chloro-AMP + diphosphate [Arco 2019]; adenine + 5-phospho-alpha-D-ribose 1-diphosphate <=> AMP + diphosphate [Arco 2019]; no activity with 6-oxopurines (7-deazaxanthine and 7-deaza-6-hydroxypurine), 6-thiopurines (6-mercaptopurine), and 6-halopurines (6-chloropurine) [Arco 2019]

Protein in Oryza sativa: Q84P57 (APT2; subsp. indica, wild-type and TGMS mutant line Annong S-1 line, gene APT2) [Zhou 2006]
Natural substrates and products in Oryza sativa: 5-phospho-alpha-D-ribosyl-1-diphosphate + adenine -> AMP + diphosphate [Zhou 2006]; induced change in the APT2 expression pattern in young panicles may mediate, at least in part, thermosensitive genic male sterility in the cultivar Annong S-1 [Zhou 2006]
Inhibitors (-) in Oryza sativa: expression of gene OsAPT2 is temperature-sensitive and is downregulated at 29°C [Zhou 2006]
Source tissue in Oryza sativa: panicle (young) [Zhou 2006]
Cloning in Oryza sativa: gene APT2, DNA and amino acid sequence determination and analysis, expression pattern analysis, recombinant expression in Arabidopsis thaliana plants using the Agrobacterium tumefaciens transfection system [Zhou 2006]
Names used in Oryza sativa: adenine phosphoribosyl transferase [Zhou 2006]; APRT [Zhou 2006]

Protein in Bos taurus: studied in [Flaks 1957]
Substrates and products in Bos taurus: 5-amino-4-imidazolecarboxamide + 5-phospho-alpha-D-ribose 1-diphosphate -> 5-amino-4-imidazolecarboxamide ribotide + diphosphate [Flaks 1957]; adenine + 5-phospho-alpha-D-ribose 1-diphosphate -> AMP + diphosphate (equilibrium lies far in the direction of nucleotide synthesis) [Flaks 1957]
Metals and ions in Bos taurus: Mg2+ (required) [Flaks 1957]
Source tissue in Bos taurus: liver [Flaks 1957]

Protein in Plasmodium chabaudi: maintained in NMRI mice [Walter 1974]
Substrates and products in Plasmodium chabaudi: adenine + 5-phospho-alpha-D-ribose 1-diphosphate -> AMP + diphosphate [Walter 1974]
KM in Plasmodium chabaudi: 0.005 mM for adenine [Walter 1974]
Molecular weight in Plasmodium chabaudi: 34000 Da [Walter 1974]
pH optimum in Plasmodium chabaudi: pI: 4.95 [Walter 1974]

Protein in Saccharolobus solfataricus P2: studied in [Hansen 2014]; gpT-1 (Q97W95) [Jensen 2015]
Substrates and products in Saccharolobus solfataricus P2: adenine + 5-phospho-alpha-D-ribose 1-diphosphate -> AMP + diphosphate (strong preference for adenine as substrate over the 6-oxopurine bases, hypoxanthine and guanine) [Hansen 2014]; adenine + 5-phospho-alpha-D-ribose 1-diphosphate -> AMP + diphosphate [Jensen 2015]

Protein in Halobacterium salinarum: studied in [Stuer-Lauridsen 1998]
Substrates and products in Halobacterium salinarum: AMP + diphosphate -> adenine + 5-phospho-alpha-D-ribose 1-diphosphate [Stuer-Lauridsen 1998]
Specific activity in Halobacterium salinarum: 2050 µmol/min/mg (crude cell extract, pH 7.5, temperature not specified in the publication) [Stuer-Lauridsen 1998]
Function in Halobacterium salinarum: metabolism (comparison of growth characteristics including intracellular protein levels, RNA content, and nucleotide pool sizes between the extreme halophile Halobacterium halobium and the moderate halophile Haloferax volcanii. The differences in the metabolism of purine bases and nucleosides and the sensitivity to purine analogs between the two halobacteria are reflected in differences in purine enzyme levels) [Stuer-Lauridsen 1998]

Protein in Haloferax volcanii: studied in [Stuer-Lauridsen 1998]
Substrates and products in Haloferax volcanii: AMP + diphosphate -> adenine + 5-phospho-alpha-D-ribose 1-diphosphate [Stuer-Lauridsen 1998]
Specific activity in Haloferax volcanii: 1430 µmol/min/mg (crude cell extract, pH 7.5, temperature not specified in the publication) [Stuer-Lauridsen 1998]
Function in Haloferax volcanii: metabolism (comparison of growth characteristics including intracellular protein levels, RNA content, and nucleotide pool sizes between the extreme halophile Halobacterium halobium and the moderate halophile Haloferax volcanii. The differences in the metabolism of purine bases and nucleosides and the sensitivity to purine analogs between the two halobacteria are reflected in differences in purine enzyme levels) [Stuer-Lauridsen 1998]

Protein in Saccharomyces cerevisiae ATCC 204508: APT1 (P49435) [Harris 2018]
Natural substrates and products in Saccharomyces cerevisiae ATCC 204508: AMP + diphosphate -> adenine + 5-phospho-alpha-D-ribose 1-diphosphate [Harris 2018]
Substrates and products in Saccharomyces cerevisiae ATCC 204508: 2,6-diaminopurine 5-phosphoribosyl nucleotide + diphosphate -> 2,6-diaminopurine + 5-phospho-alpha-D-ribose 1-diphosphate [Harris 2018]; AMP + diphosphate -> adenine + 5-phospho-alpha-D-ribose 1-diphosphate (adenine binds to only one of the two subunits, leaving the adjacent adenine-free binding pockets occupied by a symmetry-related Tyr107 side chain, suggesting subunit-sequential catalytic site activity) [Harris 2018]

Protein in Thermus thermophilus HB8 / ATCC 27634 / DSM 579: studied in [Rehse 2005]
Natural substrates and products in Thermus thermophilus HB8 / ATCC 27634 / DSM 579: 5-phospho-alpha-D-ribosyl-1-diphosphate + adenine -> AMP + diphosphate (the enzyme is involved in the salvage of adenosine, overview) [Rehse 2005]
Substrates and products in Thermus thermophilus HB8 / ATCC 27634 / DSM 579: 5-phospho-alpha-D-ribosyl-1-diphosphate + adenine -> AMP + diphosphate [Rehse 2005]

Protein in Francisella tularensis subsp. tularensis Schu 4: apt (Q5NII9) [Pavithra 2018]
Natural substrates and products in Francisella tularensis subsp. tularensis Schu 4: adenine + 5-phospho-alpha-D-ribose 1-diphosphate <=> AMP + diphosphate [Pavithra 2018]
Substrates and products in Francisella tularensis subsp. tularensis Schu 4: APRT differentiates adenine from other purines [Pavithra 2018]

Protein in Trypanosoma cruzi COL / Trypanosoma cruzi DA (TcI) / Trypanosoma cruzi MHOM: studied in [Garcia-Huertas 2017]
Natural substrates and products in Trypanosoma cruzi COL / Trypanosoma cruzi DA (TcI) / Trypanosoma cruzi MHOM: adenine + 5-phospho-alpha-D-ribose 1-diphosphate <=> AMP + diphosphate [Garcia-Huertas 2017]

References:
[Flaks 1957] Flaks, J.G.; Erwin, M.J.; Buchanan, J.M. Biosynthesis of the purines. XVI. The synthesis of adenosine 5'-phosphate and 5-amino-4-imidazolecarboxamide ribotide by a nucleotide pyrophosphorylase (1957), J. Biol. Chem., 228, 201-213.
[Hirose 1983] Hirose, F.; Ashihara, H. Adenine phosphoribosyltransferase of Catharanthus roseus cells: purification, properties and regulation (1983), Z. Pflanzenphysiol., 110, 135-145.
[Sin 1972] Sin, I.L.; Finch, L.R. Adenine phosphoribosyltransferase in Mycoplasma mycoides and Escherichia coli (1972), J. Bacteriol., 112, 439-444.
[Okada 1986] Okada, G.; Kaneko, I.; Koyama, H. Purification and characterization of adenine phosphoribosyltransferase from mouse mammary carcinoma FM3A cells in culture (1986), Biochim. Biophys. Acta, 884, 304-310.
[Queen 1989] Queen, S.A.; Vander Jagt, D.L.; Reyes, P. Characterization of adenine phosphoribosyltransferase from the human malaria parasite, Plasmodium falciparum (1989), Biochim. Biophys. Acta, 996, 160-165.
[Moffatt 1990] Moffatt, B.A.; Somerville, C.R. Purification of adenine phosphoribosyltransferase from Brassica juncea (1990), Arch. Biochem. Biophys., 283, 484-490.
[Walter 1974] Walter, R.D.; Koenigk, E. Hypoxanthine-guanine phosphoribosyltransferase and adenine phosphoribosyltransferase from Plasmodium chabaudi, purification and properties (1974), Tropenmed. Parasitol., 25, 227-235.
[Silva 2004b] Silva, M.; Silva, C.H.; Iulek, J.; Oliva, G.; Thiemann, O.H. Crystal structure of adenine phosphoribosyltransferase from Leishmania tarentolae: potential implications for APRT catalytic mechanism (2004), Biochim. Biophys. Acta, 1696, 31-39.
[Ambrozin 2005] Ambrozin, A.R.; Leite, A.C.; Silva, M.; Vieira, P.C.; Fernandes, J.B.; Thiemann, O.H.; da Silva, M.F.; Oliva, G. Screening of Leishmania APRT enzyme inhibitors (2005), Pharmazie, 60, 781-784.
[Zhou 2006] Zhou, C.J.; Li, J.; Zou, J.C.; Liang, F.S.; Ye, C.J.; Jin, D.M.; Weng, M.L.; Wang, B. Cloning and characterization of a second form of the rice adenine phosphoribosyl transferase gene (OsAPT2) and its association with TGMS (2006), Plant Mol. Biol., 60, 365-376.
[Katahira 2006] Katahira, R.; Ashihara, H. Role of adenosine salvage in wound-induced adenylate biosynthesis in potato tuber slices (2006), Plant Physiol. Biochem., 44, 551-555.
[Rehse 2005] Rehse, P.H.; Tahirov, T.H. Crystal structure of a purine/pyrimidine phosphoribosyltransferase-related protein from Thermus thermophilus HB8 (2005), Proteins, 61, 658-665.
[Wu 2008] Wu, S.; Yu, Z.; Wang, F.; Li, W.; Yang, Q.; Ye, C.; Sun, Y.; Jin, D.; Zhao, J.; Wang, B. Identification and characterization of a novel adenine phosphoribosyltransferase gene (ZmAPT2) from maize (Zea mays L.) (2008), DNA Seq., 19, 357-365.
[Alves 2007] Alves, P.B.; Freire Filho, P.S.; Moraes, V.R.; Blank, A.F.; de Carvalho Filho, J.L.; Arrigoni-Blank, M.d.; Oliva, G.; Thiemann, O.H. Chemical composition of essential oil from seven Ocimum basilicum L. Accessions, Brine shrimp lethality bioassay and inhibitory activities against GAPDH and APRT (2007), J. Essent. Oil Res., 19, 89-92.
[Hansen 2014] Hansen, M.R.; Jensen, K.S.; Rasmussen, M.S.; Christoffersen, S.; Kadziola, A.; Jensen, K.F. Specificities and pH profiles of adenine and hypoxanthine-guanine-xanthine phosphoribosyltransferases (nucleotide synthases) of the thermoacidophile archaeon Sulfolobus solfataricus (2014), Extremophiles, 18, 179-187.
[Jensen 2015] Jensen, K.F.; Hansen, M.R.; Jensen, K.S.; Christoffersen, S.; Poulsen, J.C.; Molgaard, A.; Kadziola, A. Adenine phosphoribosyltransferase from Sulfolobus solfataricus is an enzyme with unusual kinetic properties and a crystal structure that suggests it evolved from a 6-oxopurine phosphoribosyltransferase (2015), Biochemistry, 54, 2323-2334.
[Stuer-Lauridsen 1998] Stuer-Lauridsen, B.; Nygaard, P. Purine salvage in two halophilic archaea: characterization of salvage pathways and isolation of mutants resistant to purine analogs (1998), J. Bacteriol., 180, 457-463.
[Harris 2018] Harris, L.D.; Harijan, R.K.; Ducati, R.G.; Evans, G.B.; Hirsch, B.M.; Schramm, V.L. Synthesis of bis-phosphate iminoaltritol enantiomers and structural characterization with adenine phosphoribosyltransferase (2018), ACS Chem. Biol., 13, 152-160 .
[Del Arco 2018] Del Arco, J.; Martinez, M.; Donday, M.; Clemente-Suarez, V.; Fernandez-Lucas, J. Cloning, expression and biochemical characterization of xanthine and adenine phosphoribosyltransferases from Thermus thermophilus HB8 (2018), Biocatal. Biotransform., 36, 216-223 .
[Arco 2019] Arco, J.D.; Perez, E.; Naitow, H.; Matsuura, Y.; Kunishima, N.; Fernandez-Lucas, J. Structural and functional characterization of thermostable biocatalysts for the synthesis of 6-aminopurine nucleoside-5-monophospate analogues (2019), Biores. Technol., 276, 244-252 .
[Sinitsyna 2017] Sinitsyna, E.; Timofeev, V.; Tuzova, E.; Kostromina, M.; Murav'eva, T.; Esipov, R.; Kuranova, I. Crystallization and preliminary X-ray diffraction study of recombinant adenine phosphoribosyltransferase from the thermophilic bacterium Thermus thermophilus strain HB27 (2017), Crystallogr. Rep., 62, 580-583 .
[Pavithra 2018] Pavithra, G.C.; Ramagopal, U.A. Crystal structures of APRT from Francisella tularensis - an N-H-N hydrogen bond imparts adenine specificity in adenine phosphoribosyltransferases (2018), FEBS J., 285, 2306-2318 .
[Tomita 2019] Tomita, T.; Matsushita, H.; Yoshida, A.; Kosono, S.; Yoshida, M.; Kuzuyama, T.; Nishiyama, M. Glutamate dehydrogenase from Thermus thermophilus is activated by AMP and leucine as a complex with catalytically inactive adenine phosphoribosyltransferase homolog (2019), J. Bacteriol., 201, e00710-18 .
[Zayats 2019] Zayats, E.A.; Timofeev, V.I.; Kostromina, M.A.; Esipov, R.S. An explanation for the narrow carbohydrate substrate specificity of adenine phosphoribosyltransferase from Thermus thermophilus from the model of the enzyme, substrate, and magnesium cation cofactor complex (2019), J. Biomol. Struct. Dyn., 37, 4460-4464 .
[Garcia-Huertas 2017] Garcia-Huertas, P.; Mejia-Jaramillo, A.M.; Gonzalez, L.; Triana-Chavez, O. Transcriptome and functional genomics reveal the participation of adenine phosphoribosyltransferase in Trypanosoma cruzi resistance to benznidazole (2017), J. Cell. Biochem., 118, 1936-1945 .
[Esipov 2018] Esipov, R.; Timofeev, V.; Sinitsyna, E.; Tuzova, E.; Esipova, L.; Kostromina, M.; Kuranova, I.; Miroshnikov, A. Three-dimensional structure of recombinant adenine phosphoribosyltransferase from thermophilic bacterial strain Thermus thermophilus HB27 (2018), Russ. J. Bioorg. Chem., 44, 504-510 .